Target: TRPM2
Organism: Homo sapiens
Identifier: O94759
Protein name: Transient receptor potential cation channel subfamily M member 2

Regulation collected from pathway and interaction resources:
CALM1 (Calmodulin-1) activates TRPM2 [TRIP; PMID 16461353]
CALM2 (Calmodulin-2) activates TRPM2 [TRIP; PMID 16461353]
CALM3 (Calmodulin-3) activates TRPM2 [TRIP; PMID 16461353]
EFHC1 (EF-hand domain-containing protein 1) activates TRPM2 [TRIP; PMID 22226147]
PRKCA (Protein kinase C alpha type) acts on TRPM2 [PhosphoSite, REACH, iPTMnet; PMID 24337049]
PTPN13 (Tyrosine-protein phosphatase non-receptor type 13) inhibits TRPM2 [TRIP; PMID 17251321]
TNF (Tumor necrosis factor) acts on TRPM2 [CellTalkDB; PMID 16306129]
TP53 (Cellular tumor antigen p53) inhibits TRPM2 [SPIKE; PMID 18431400]
Transcription factors without a cited paper, each regulates transcription of TRPM2: E2F1 [JASPAR, PAZAR, RegNetwork, TRED, DoRothEA confidence A]
5892 acts on TRPM2 [Guide2Pharma; PMID 11509734, 11804595, 12564954, 16601673]
123847 acts on TRPM2 [Guide2Pharma; PMID 15808509, 16585058, 16601673]
123953 acts on TRPM2 [Guide2Pharma; PMID 16585058]
30243 acts on TRPM2 [Guide2Pharma; PMID 11385575]
444899 acts on TRPM2 [Guide2Pharma; PMID 11804595]
5311358 acts on TRPM2 [Guide2Pharma; PMID 22847436]
Phosphorylation at Ser39 by PRKCA [PhosphoSite, REACH; PMID 24337049]

Intercellular roles and location: intracellular, ion channel, peripheral, plasma membrane, receptor, transmembrane, transporter